# Pnpla2 (patatin-like phospholipase domain containing 2)

Organism: Mus musculus
Source: PhosphoSitePlus regulatory sites

Modified sites with a known effect (2):
- T372 phosphorylation: IRWMKEQtGSICQYL | function: intracellular localization; enzymatic activity, inhibited | PMID 24801391
- S406 phosphorylation: VELRRAQsLPSVPLS | function: molecular association, regulation; enzymatic activity, induced | protein binding: 14-3-3 beta (induced) | PMID 21641555; 34352257

Protein type: EC 3.1.1.3; Lipase; Membrane protein, integral
UniProt: Q8BJ56
